estra-1(10),4-diene-2,3,17-trione (Homo sapiens): relations recorded in Recon X
These relations were computed from reaction records, so a cited paper may support only one of the underlying steps.

estra-1(10),4-diene-2,3,17-trione is produced from 2-hydroxyestrone-4-s-glutathione [PMID 9380738].
estra-1(10),4-diene-2,3,17-trione is used to produce 2-hydroxyestrone-4-s-glutathione [PMID 9380738].
estra-1(10),4-diene-2,3,17-trione reacts with glutathionate(1-) [PMID 9380738, 12119004].